A biochemical reaction

Equation:
D-erythro-1-(Imidazol-4-yl)glycerol 3-phosphate <=> 3-(Imidazol-4-yl)-2-oxopropyl phosphate + H2O

Compounds:
H2O (C00001, H2O)
3-(Imidazol-4-yl)-2-oxopropyl phosphate (C01267, C6H9N2O5P)
D-erythro-1-(Imidazol-4-yl)glycerol 3-phosphate (C04666, C6H11N2O6P)

Substrate-product pairs:
3-(Imidazol-4-yl)-2-oxopropyl phosphate / D-erythro-1-(Imidazol-4-yl)glycerol 3-phosphate (RC00932)

Pathways:
Histidine metabolism (map00340)
Metabolic pathways (map01100)
Biosynthesis of secondary metabolites (map01110)
Biosynthesis of amino acids (map01230)

Modules:
Histidine biosynthesis, PRPP => histidine (M00026)

Name of this reaction: D-erythro-1-(imidazol-4-yl)glycerol 3-phosphate hydro-lyase
KEGG reaction R03457

Enzymes:
imidazoleglycerol-phosphate dehydratase (EC 4.2.1.19)

Orthologs:
imidazoleglycerol-phosphate dehydratase / histidinol-phosphatase (hisB, K01089): E. coli hisB
imidazoleglycerol-phosphate dehydratase (hisB, K01693): budding yeast HIS3; Arabidopsis IGPD, HISN5B

Cross-references:
RHEA: 11043
